oxidized [2Fe-2S]-[ferredoxin] (cpd41769) in ModelSEED biochemistry

Formed in:
- O2 + 2 H+ + Stearoyl-[acyl-carrier protein] + 2 reduced [2Fe-2S]-[ferredoxin] <=> 2 H2O + 2 oxidized [2Fe-2S]-[ferredoxin] + (9Z)-octadecenoyl-[ACP] (rxn48710)
- 2 O2 + 4 H+ + Kaurenic acid + 4 reduced [2Fe-2S]-[ferredoxin] <=> 3 H2O + Gibberellin A12 aldehyde + 4 oxidized [2Fe-2S]-[ferredoxin] (rxn48868)
- 3 O2 + 5 H+ + Gibberellin A12 + 4 reduced [2Fe-2S]-[ferredoxin] <=> 4 H2O + CO2 + gibberellin A9 + 4 oxidized [2Fe-2S]-[ferredoxin] (rxn48917)
- O2 + 2 H+ + Antheraxanthin + 2 reduced [2Fe-2S]-[ferredoxin] <=> H2O + Violaxanthin + 2 oxidized [2Fe-2S]-[ferredoxin] (rxn48941)
- NAD + H+ + 2 reduced [2Fe-2S]-[ferredoxin] <=> NADH + 2 oxidized [2Fe-2S]-[ferredoxin] (rxn49072)
- O2 + 2 H+ + Choline + 2 reduced [2Fe-2S]-[ferredoxin] <=> H2O + Betaine aldehyde hydrate + 2 oxidized [2Fe-2S]-[ferredoxin] (rxn49163)
- NADP + H+ + 2 reduced [2Fe-2S]-[ferredoxin] <=> NADPH + 2 oxidized [2Fe-2S]-[ferredoxin] (rxn49329)
- O2 + 2 H+ + 3-Hexaprenyl-4-hydroxybenzoate + 2 reduced [2Fe-2S]-[ferredoxin] <=> H2O + 3-Hexaprenyl-4,5-dihydroxybenzoate + 2 oxidized [2Fe-2S]-[ferredoxin] (rxn49343)
- 16 H2O + 16 ATP + N2 + 8 reduced [2Fe-2S]-[ferredoxin] <=> 16 ADP + 16 Phosphate + 2 NH3 + 6 H+ + H2 + 8 oxidized [2Fe-2S]-[ferredoxin] (rxn49411)
- 2 S-Adenosyl-L-methionine + Dethiobiotin + 2 reduced [2Fe-2S]-[ferredoxin] + [sulfur carrier]-SH <=> 2 L-Methionine + BIOT + 2 5'-Deoxyadenosine + 2 oxidized [2Fe-2S]-[ferredoxin] + [sulfur carrier]-H (rxn49451)
- O2 + 2 H+ + Zeaxanthin + 2 reduced [2Fe-2S]-[ferredoxin] <=> H2O + Antheraxanthin + 2 oxidized [2Fe-2S]-[ferredoxin] (rxn49595)
- ATP + H+ + 2 reduced [2Fe-2S]-[ferredoxin] + [ThiI sulfur-carrier protein]-S-sulfanyl-L-cysteine + a uridine in tRNA <=> PPi + AMP + 2 oxidized [2Fe-2S]-[ferredoxin] + [ThiI sulfur-carrier protein]-L-cysteine + a 4-thiouridine in tRNA (rxn49603)
- O2 + 2 H+ + 20-Oxo-5-O-beta-mycaminosyltylactone + 2 reduced [2Fe-2S]-[ferredoxin] <=> H2O + 5-O-beta-D-Mycaminosyltylonolide + 2 oxidized [2Fe-2S]-[ferredoxin] (rxn49629)
- O2 + 2 H+ + epi-Isozizaene + 2 reduced [2Fe-2S]-[ferredoxin] <=> H2O + (5S)-Albaflavenol + 2 oxidized [2Fe-2S]-[ferredoxin] (rxn49727)
- O2 + 2 H+ + (5S)-Albaflavenol + 2 reduced [2Fe-2S]-[ferredoxin] <=> 2 H2O + Albaflavenone + 2 oxidized [2Fe-2S]-[ferredoxin] (rxn49728)
- O2 + 2 H+ + epi-Isozizaene + 2 reduced [2Fe-2S]-[ferredoxin] <=> H2O + (5R)-Albaflavenol + 2 oxidized [2Fe-2S]-[ferredoxin] (rxn49729)
- O2 + 2 H+ + (5R)-Albaflavenol + 2 reduced [2Fe-2S]-[ferredoxin] <=> 2 H2O + Albaflavenone + 2 oxidized [2Fe-2S]-[ferredoxin] (rxn49730)
- O2 + H+ + 2 Flaviolin + 2 reduced [2Fe-2S]-[ferredoxin] <=> 2 H2O + 3,3'-Biflaviolin + 2 oxidized [2Fe-2S]-[ferredoxin] (rxn49734)
- O2 + H+ + 2 Flaviolin + 2 reduced [2Fe-2S]-[ferredoxin] <=> 2 H2O + 3,8'-biflaviolin + 2 oxidized [2Fe-2S]-[ferredoxin] (rxn49735)
- O2 + 2 H+ + beta-Carotene + 2 reduced [2Fe-2S]-[ferredoxin] <=> H2O + beta-Cryptoxanthin + 2 oxidized [2Fe-2S]-[ferredoxin] (rxn49948)
- O2 + 2 H+ + beta-Cryptoxanthin + 2 reduced [2Fe-2S]-[ferredoxin] <=> H2O + Zeaxanthin + 2 oxidized [2Fe-2S]-[ferredoxin] (rxn49949)
- 2 O2 + 4 H+ + beta-Carotene + 4 reduced [2Fe-2S]-[ferredoxin] <=> 2 H2O + Zeaxanthin + 4 oxidized [2Fe-2S]-[ferredoxin] (rxn49950)
- 2 O2 + 4 H+ + Pentalenene + 4 reduced [2Fe-2S]-[ferredoxin] <=> 3 H2O + Pentalen-13-al + 4 oxidized [2Fe-2S]-[ferredoxin] (rxn50018)
- O2 + 2 H+ + Pentalenene + 2 reduced [2Fe-2S]-[ferredoxin] <=> H2O + Pentalen-13-ol + 2 oxidized [2Fe-2S]-[ferredoxin] (rxn50019)
- O2 + 2 H+ + Pentalen-13-ol + 2 reduced [2Fe-2S]-[ferredoxin] <=> 2 H2O + Pentalen-13-al + 2 oxidized [2Fe-2S]-[ferredoxin] (rxn50020)
- O2 + 2 H+ + Cholestenone + 2 reduced [2Fe-2S]-[ferredoxin] <=> H2O + 3-oxocholest-4-en-26-ol + 2 oxidized [2Fe-2S]-[ferredoxin] (rxn50038)
- O2 + 2 H+ + Androsta-1,4-diene-3,17-dione + 2 reduced [2Fe-2S]-[ferredoxin] <=> H2O + 9alpha-Hydroxyandrosta-1,4-diene-3,17-dione + 2 oxidized [2Fe-2S]-[ferredoxin] (rxn50059)
- 2 O2 + 4 H+ + epi-Isozizaene + 4 reduced [2Fe-2S]-[ferredoxin] <=> 3 H2O + Albaflavenone + 4 oxidized [2Fe-2S]-[ferredoxin] (rxn50074)
- 2 O2 + 4 H+ + Zeaxanthin + 4 reduced [2Fe-2S]-[ferredoxin] <=> 2 H2O + Violaxanthin + 4 oxidized [2Fe-2S]-[ferredoxin] (rxn50075)
- 2 O2 + 4 H+ + Spheroidene + 4 reduced [2Fe-2S]-[ferredoxin] <=> 3 H2O + Spheroidenone + 4 oxidized [2Fe-2S]-[ferredoxin] (rxn50133)
- 2 O2 + 4 H+ + 2-Ketospirilloxanthin + 4 reduced [2Fe-2S]-[ferredoxin] <=> 3 H2O + 2,2'-Diketospirilloxanthin + 4 oxidized [2Fe-2S]-[ferredoxin] (rxn50134)
- 2 O2 + 4 H+ + Spirilloxanthin + 4 reduced [2Fe-2S]-[ferredoxin] <=> 3 H2O + 2-Ketospirilloxanthin + 4 oxidized [2Fe-2S]-[ferredoxin] (rxn50135)
- O2 + 2 H+ + pentalenolactone F + 2 reduced [2Fe-2S]-[ferredoxin] <=> 2 H2O + PA 132 + 2 oxidized [2Fe-2S]-[ferredoxin] (rxn50285)
- O2 + 2 H+ + Cyclo(L-tyrosyl-L-tyrosyl) + 2 reduced [2Fe-2S]-[ferredoxin] <=> 2 H2O + Mycocyclosin + 2 oxidized [2Fe-2S]-[ferredoxin] (rxn50404)
- 3 O2 + 4 H+ + Cyclo(L-leucyl-L-leucyl) + 6 reduced [2Fe-2S]-[ferredoxin] <=> 4 H2O + Pulcherriminic acid + 6 oxidized [2Fe-2S]-[ferredoxin] (rxn50405)
- O2 + 2 H+ + hexadecanoyl-acp + 2 reduced [2Fe-2S]-[ferredoxin] <=> 2 H2O + 2 oxidized [2Fe-2S]-[ferredoxin] + (4Z)-hexadecenoyl-[ACP] (rxn50747)
- O2 + 2 H+ + Narbomycin + 2 reduced [2Fe-2S]-[ferredoxin] <=> H2O + Pikromycin + 2 oxidized [2Fe-2S]-[ferredoxin] (rxn51084)
- O2 + 2 H+ + 6-Deoxyerythronolide B + 2 reduced [2Fe-2S]-[ferredoxin] <=> H2O + Erythronolide B + 2 oxidized [2Fe-2S]-[ferredoxin] (rxn51143)
- O2 + 2 H+ + Narbomycin + 2 reduced [2Fe-2S]-[ferredoxin] <=> H2O + Neopikromycin + 2 oxidized [2Fe-2S]-[ferredoxin] (rxn51196)
- 2 O2 + 4 H+ + Narbomycin + 4 reduced [2Fe-2S]-[ferredoxin] <=> 2 H2O + Novapikromyin + 4 oxidized [2Fe-2S]-[ferredoxin] (rxn51197)
- O2 + 2 H+ + YC-17 + 2 reduced [2Fe-2S]-[ferredoxin] <=> H2O + Methymycin + 2 oxidized [2Fe-2S]-[ferredoxin] (rxn51198)
- O2 + 2 H+ + YC-17 + 2 reduced [2Fe-2S]-[ferredoxin] <=> H2O + Neomethymycin + 2 oxidized [2Fe-2S]-[ferredoxin] (rxn51199)
- 2 O2 + 4 H+ + YC-17 + 4 reduced [2Fe-2S]-[ferredoxin] <=> 2 H2O + Novamethymycin + 4 oxidized [2Fe-2S]-[ferredoxin] (rxn51200)
- 2 H+ + trdox + 2 reduced [2Fe-2S]-[ferredoxin] <=> thioredoxin-dithiol + 2 oxidized [2Fe-2S]-[ferredoxin] (rxn51533)
- 2 S-Adenosyl-L-methionine + 2 reduced [2Fe-2S]-[ferredoxin] + adenosine(2503) in 23S rRNA <=> S-Adenosyl-homocysteine + L-Methionine + 5'-Deoxyadenosine + 2 oxidized [2Fe-2S]-[ferredoxin] + 8-methyladenosine(2503) in 23S rRNA (rxn51574)
- O2 + 2 H+ + 2-hydroxy-5-methyl-1-naphthoate + 2 reduced [2Fe-2S]-[ferredoxin] <=> H2O + 2,7-dihydroxy-5-methyl-1-naphthoate + 2 oxidized [2Fe-2S]-[ferredoxin] (rxn51612)
- 2 S-Adenosyl-L-methionine + 2 reduced [2Fe-2S]-[ferredoxin] + adenosine(2503) in 23S rRNA <=> S-Adenosyl-homocysteine + L-Methionine + 5'-Deoxyadenosine + 2 oxidized [2Fe-2S]-[ferredoxin] + 2-methyladenosine(2503) in 23S rRNA (rxn51623)
- 2 S-Adenosyl-L-methionine + 2 reduced [2Fe-2S]-[ferredoxin] + adenosine(37) in tRNA <=> S-Adenosyl-homocysteine + L-Methionine + 5'-Deoxyadenosine + 2 oxidized [2Fe-2S]-[ferredoxin] + 2-methyladenosine(37) in tRNA (rxn51708)
- O2 + 2 H+ + 26-Hydroxycholesterol + 2 reduced [2Fe-2S]-[ferredoxin] <=> 2 H2O + (3beta)-hydroxy-cholest-5-en-26-al + 2 oxidized [2Fe-2S]-[ferredoxin] (rxn51806)
- O2 + 2 H+ + Cholestenone + 2 reduced [2Fe-2S]-[ferredoxin] <=> H2O + (25R)-26-hydroxycholest-4-en-3-one + 2 oxidized [2Fe-2S]-[ferredoxin] (rxn51824)
- O2 + 2 H+ + (25R)-26-hydroxycholest-4-en-3-one + 2 reduced [2Fe-2S]-[ferredoxin] <=> 2 H2O + (25R)-26-oxocholest-4-en-3-one + 2 oxidized [2Fe-2S]-[ferredoxin] (rxn51825)
- O2 + H+ + (25R)-26-oxocholest-4-en-3-one + 2 reduced [2Fe-2S]-[ferredoxin] <=> H2O + (25R)-3-oxo-4-cholesten-26-oate + 2 oxidized [2Fe-2S]-[ferredoxin] (rxn51826)
- O2 + 2 H+ + Oleoyl-groups + 2 reduced [2Fe-2S]-[ferredoxin] <=> 2 H2O + Linoleoyl-groups + 2 oxidized [2Fe-2S]-[ferredoxin] (rxn52269)
- O2 + 2 H+ + Linoleoyl-groups + 2 reduced [2Fe-2S]-[ferredoxin] <=> 2 H2O + Alpha-linolenoyl-groups + 2 oxidized [2Fe-2S]-[ferredoxin] (rxn52277)
- O2 + 2 H+ + CPD-17293 + 2 reduced [2Fe-2S]-[ferredoxin] <=> 2 H2O + CPD-17292 + 2 oxidized [2Fe-2S]-[ferredoxin] (rxn52278)
- O2 + 2 H+ + hexadecanoyl-acp + 2 reduced [2Fe-2S]-[ferredoxin] <=> 2 H2O + 2 oxidized [2Fe-2S]-[ferredoxin] + (6Z)-hexadecenoyl-[ACP] (rxn52279)
- O2 + 2 H+ + 2 reduced [2Fe-2S]-[ferredoxin] + 5-hexenoyl-[ACP] <=> 2 H2O + 2 oxidized [2Fe-2S]-[ferredoxin] + 5-hexynoyl-[ACP] (rxn52311)
- O2 + 2 H+ + Hexanoyl-ACP + 2 reduced [2Fe-2S]-[ferredoxin] <=> 2 H2O + 2 oxidized [2Fe-2S]-[ferredoxin] + 5-hexenoyl-[ACP] (rxn52312)
- O2 + 2 H+ + 1-acyl-2-palmitoyl-glycerolipids + 2 reduced [2Fe-2S]-[ferredoxin] <=> 2 H2O + a 1-acyl-2-[(7Z)-hexadecenoyl]-glycerolipid + 2 oxidized [2Fe-2S]-[ferredoxin] (rxn52341)
- O2 + 2 H+ + 1-acyl-2-palmitoyl-glycerolipids + 2 reduced [2Fe-2S]-[ferredoxin] <=> 2 H2O + a 1-acyl-2-[(3E)-hexadec-3-enoyl]-glycerolipid + 2 oxidized [2Fe-2S]-[ferredoxin] (rxn52342)
- O2 + 2 H+ + 1-acyl-2-palmitoyl-glycerolipids + 2 reduced [2Fe-2S]-[ferredoxin] <=> 2 H2O + 1-acyl-2-palmitoleoyl-glycerolipids + 2 oxidized [2Fe-2S]-[ferredoxin] (rxn52343)
- O2 + 2 H+ + 1-stearoyl-2-acyl-glycerolipids + 2 reduced [2Fe-2S]-[ferredoxin] <=> 2 H2O + 1-oleoyl-2-acyl-glycerolipids + 2 oxidized [2Fe-2S]-[ferredoxin] (rxn52344)
- O2 + 2 H+ + 1-oleoyl-2-acyl-glycerolipids + 2 reduced [2Fe-2S]-[ferredoxin] <=> 2 H2O + 1-Linoleoyl-2-acyl-glycerolipids + 2 oxidized [2Fe-2S]-[ferredoxin] (rxn52345)
- O2 + 2 H+ + 1-Linoleoyl-2-acyl-glycerolipids + 2 reduced [2Fe-2S]-[ferredoxin] <=> 2 H2O + 1-gamma-linolenoyl-2-acyl-glycerolipids + 2 oxidized [2Fe-2S]-[ferredoxin] (rxn52346)
- O2 + 2 H+ + 1-Linoleoyl-2-acyl-glycerolipids + 2 reduced [2Fe-2S]-[ferredoxin] <=> 2 H2O + 1-alpha-Linolenoyl-2-acyl-glycerolipids + 2 oxidized [2Fe-2S]-[ferredoxin] (rxn52347)
- O2 + 2 H+ + 1-gamma-linolenoyl-2-acyl-glycerolipids + 2 reduced [2Fe-2S]-[ferredoxin] <=> 2 H2O + 1-stearidonoyl-2-acyl-glycerolipids + 2 oxidized [2Fe-2S]-[ferredoxin] (rxn52348)
- NAD [inside] + H+ [inside] + Na+ [inside] + 2 reduced [2Fe-2S]-[ferredoxin] [inside] <=> NADH [inside] + Na+ [outside] + 2 oxidized [2Fe-2S]-[ferredoxin] [inside] (rxn52351)
- 2 NAD + 3-(3,4-dihydroxyphenyl)propanoyl-CoA + 2 reduced [2Fe-2S]-[ferredoxin] <=> 2 NADH + Caffeoyl-CoA + 2 oxidized [2Fe-2S]-[ferredoxin] (rxn52376)
- 2 NAD + Butyryl-CoA + 2 reduced [2Fe-2S]-[ferredoxin] <=> 2 NADH + Crotonyl-CoA + 2 oxidized [2Fe-2S]-[ferredoxin] (rxn52377)
- 2 NAD + Lactate + 2 reduced [2Fe-2S]-[ferredoxin] <=> 2 NADH + Pyruvate + 2 oxidized [2Fe-2S]-[ferredoxin] (rxn52378)
- NADH + 2 NADP + H+ + 2 reduced [2Fe-2S]-[ferredoxin] <=> NAD + 2 NADPH + 2 oxidized [2Fe-2S]-[ferredoxin] (rxn52381)
- O2 + 2 H+ + Epothilone C + 2 reduced [2Fe-2S]-[ferredoxin] <=> H2O + Epothilone A + 2 oxidized [2Fe-2S]-[ferredoxin] (rxn52512)
- O2 + 2 H+ + Epothilone D + 2 reduced [2Fe-2S]-[ferredoxin] <=> H2O + Epothilone B + 2 oxidized [2Fe-2S]-[ferredoxin] (rxn52513)
- O2 + 2 H+ + Pheophorbide a + 2 reduced [2Fe-2S]-[ferredoxin] <=> red chlorophyll catabolite + 2 oxidized [2Fe-2S]-[ferredoxin] (rxn52559)
- O2 + 3 H+ + Pheophorbide a + 2 reduced [2Fe-2S]-[ferredoxin] <=> H2O + epoxypheophorbide a + 2 oxidized [2Fe-2S]-[ferredoxin] (rxn52563)
- 2 H+ + dTDP-4-oxo-2,6-dideoxy-alpha-D-glucose + 2 reduced [2Fe-2S]-[ferredoxin] <=> H2O + dTDP-4-oxo-2,3,6-trideoxy-D-glucose + 2 oxidized [2Fe-2S]-[ferredoxin] (rxn52753)
- O2 + 2 H+ + beta-Cryptoxanthin + 2 reduced [2Fe-2S]-[ferredoxin] <=> H2O + (5R,6S)-5,6-epoxi-beta-cryptoxanthin + 2 oxidized [2Fe-2S]-[ferredoxin] (rxn52789)
- O2 + 2 H+ + Spheroidene + 2 reduced [2Fe-2S]-[ferredoxin] <=> H2O + 2-hydroxyspheroidene + 2 oxidized [2Fe-2S]-[ferredoxin] (rxn52792)
- O2 + 2 H+ + 2-hydroxyspheroidene + 2 reduced [2Fe-2S]-[ferredoxin] <=> H2O + 2,2-dihydroxyspheroidene + 2 oxidized [2Fe-2S]-[ferredoxin] (rxn52793)
- O2 + 2 H+ + Spirilloxanthin + 2 reduced [2Fe-2S]-[ferredoxin] <=> H2O + 2-hydroxyspirilloxanthin + 2 oxidized [2Fe-2S]-[ferredoxin] (rxn52794)
- O2 + 2 H+ + 2-hydroxyspirilloxanthin + 2 reduced [2Fe-2S]-[ferredoxin] <=> H2O + 2,2-dihydroxyspirilloxanthin + 2 oxidized [2Fe-2S]-[ferredoxin] (rxn52795)
- O2 + 2 H+ + 2-Ketospirilloxanthin + 2 reduced [2Fe-2S]-[ferredoxin] <=> H2O + 2'-hydroxy-2-ketospirilloxanthin + 2 oxidized [2Fe-2S]-[ferredoxin] (rxn52796)
- O2 + 2 H+ + 2'-hydroxy-2-ketospirilloxanthin + 2 reduced [2Fe-2S]-[ferredoxin] <=> H2O + 2',2'-dihydroxy-2-ketospirilloxanthin + 2 oxidized [2Fe-2S]-[ferredoxin] (rxn52797)
- 3 O2 + 5 H+ + Cholestenone + 6 reduced [2Fe-2S]-[ferredoxin] <=> 4 H2O + (25R)-3-oxo-4-cholesten-26-oate + 6 oxidized [2Fe-2S]-[ferredoxin] (rxn52866)
- 3 O2 + Heme + 8 H+ + 6 reduced [2Fe-2S]-[ferredoxin] <=> 3 H2O + CO + Biliverdin + Fe+2 + 6 oxidized [2Fe-2S]-[ferredoxin] (rxn52916)
- O2 + 2 H+ + Testosterone + 2 reduced [2Fe-2S]-[ferredoxin] <=> H2O + 1alpha-hydroxytestosterone + 2 oxidized [2Fe-2S]-[ferredoxin] (rxn52941)
- O2 + 2 H+ + Vitamin D3 + 2 reduced [2Fe-2S]-[ferredoxin] <=> H2O + Calcidiol + 2 oxidized [2Fe-2S]-[ferredoxin] (rxn53004)
- O2 + 2 H+ + Calcidiol + 2 reduced [2Fe-2S]-[ferredoxin] <=> H2O + Calcitriol + 2 oxidized [2Fe-2S]-[ferredoxin] (rxn53005)
- O2 + 2 H+ + Androstenedione + 2 reduced [2Fe-2S]-[ferredoxin] <=> H2O + 1alpha-hydroxyandrost-4-ene-3,17-dione + 2 oxidized [2Fe-2S]-[ferredoxin] (rxn53020)
- 3 O2 + 5 H+ + Cholestenone + 6 reduced [2Fe-2S]-[ferredoxin] <=> 4 H2O + 3-oxocholest-4-en-26-oate + 6 oxidized [2Fe-2S]-[ferredoxin] (rxn53173)
- O2 + 2 H+ + 3-oxocholest-4-en-26-ol + 2 reduced [2Fe-2S]-[ferredoxin] <=> 2 H2O + 3-oxocholest-4-en-26-al + 2 oxidized [2Fe-2S]-[ferredoxin] (rxn53174)
- O2 + H+ + 3-oxocholest-4-en-26-al + 2 reduced [2Fe-2S]-[ferredoxin] <=> H2O + 3-oxocholest-4-en-26-oate + 2 oxidized [2Fe-2S]-[ferredoxin] (rxn53175)
- O2 + 2 H+ + Toluol + 2 reduced [2Fe-2S]-[ferredoxin] <=> H2O + Phenylcarbinol + 2 oxidized [2Fe-2S]-[ferredoxin] (rxn53178)
- O2 + 2 H+ + p-Xylene + 2 reduced [2Fe-2S]-[ferredoxin] <=> H2O + 4-Tolylcarbinol + 2 oxidized [2Fe-2S]-[ferredoxin] (rxn53179)
- O2 + 2 H+ + m-Xylene + 2 reduced [2Fe-2S]-[ferredoxin] <=> H2O + 3-methylbenzylalcohol + 2 oxidized [2Fe-2S]-[ferredoxin] (rxn53180)
- O2 + 2 H+ + p-Cymene + 2 reduced [2Fe-2S]-[ferredoxin] <=> H2O + p-Cumic alcohol + 2 oxidized [2Fe-2S]-[ferredoxin] (rxn53181)
- O2 + 2 H+ + ML-236B + 2 reduced [2Fe-2S]-[ferredoxin] <=> H2O + pravastatin lactone + 2 oxidized [2Fe-2S]-[ferredoxin] (rxn53193)
- O2 + 2 H+ + Butachlor + 2 reduced [2Fe-2S]-[ferredoxin] <=> H2O + butyl formate + 2-chloro-N-(2,6-diethylphenyl)acetamide + 2 oxidized [2Fe-2S]-[ferredoxin] (rxn53280)
- O2 + 2 H+ + Alachlor + 2 reduced [2Fe-2S]-[ferredoxin] <=> H2O + methyl formate + 2-chloro-N-(2,6-diethylphenyl)acetamide + 2 oxidized [2Fe-2S]-[ferredoxin] (rxn53281)
- O2 + 2 H+ + Acetochlor + 2 reduced [2Fe-2S]-[ferredoxin] <=> H2O + 2-chloro-N-(2-ethyl,6-methylphenyl)acetamide + ethyl formate + 2 oxidized [2Fe-2S]-[ferredoxin] (rxn53282)
- 40 H2O + 40 ATP + N2 + 12 reduced [2Fe-2S]-[ferredoxin] <=> 40 ADP + 40 Phosphate + 2 NH3 + 26 H+ + 3 H2 + 12 oxidized [2Fe-2S]-[ferredoxin] (rxn53916)
- 4 H+ + CoM + HTP + 2 reduced [2Fe-2S]-[ferredoxin] + 2 oxidized coenzyme F420-(gamma-L-Glu)(n) <=> CoM-S-S-CoB + 2 oxidized [2Fe-2S]-[ferredoxin] + 2 reduced coenzyme F420-(gamma-L-Glu)(n) (rxn53959)
- 2 H+ + CoM + HTP + 2 reduced [2Fe-2S]-[ferredoxin] <=> CoM-S-S-CoB + 2 H2 + 2 oxidized [2Fe-2S]-[ferredoxin] (rxn53960)
- 2 CO2 + CoM + HTP + 2 reduced [2Fe-2S]-[ferredoxin] <=> 2 Formate + CoM-S-S-CoB + 2 oxidized [2Fe-2S]-[ferredoxin] (rxn53961)
- O2 + 2 H+ + MK-9(H2 + 2 reduced [2Fe-2S]-[ferredoxin] <=> H2O + omega-hydroxy-MK-9 DH-2 + 2 oxidized [2Fe-2S]-[ferredoxin] (rxn54139)
- O2 + 2 H+ + dihydrorhizobitoxine + 2 reduced [2Fe-2S]-[ferredoxin] <=> 2 H2O + rhizobitoxine + 2 oxidized [2Fe-2S]-[ferredoxin] (rxn54140)
- 3 O2 + 5 H+ + 14-alpha-methylsteroids + 6 reduced [2Fe-2S]-[ferredoxin] <=> 4 H2O + Formate + Delta-14-steroids + 6 oxidized [2Fe-2S]-[ferredoxin] (rxn54151)
- 3 O2 + 5 H+ + obtusifoliol + 6 reduced [2Fe-2S]-[ferredoxin] <=> 4 H2O + Formate + delta8,14 -Sterol + 6 oxidized [2Fe-2S]-[ferredoxin] (rxn54152)
- 3 O2 + 5 H+ + 24,25-Dihydrolanosterol + 6 reduced [2Fe-2S]-[ferredoxin] <=> 4 H2O + Formate + 4,4-dimethyl-5-alpha-cholesta-8,14-dien-3-beta-ol + 6 oxidized [2Fe-2S]-[ferredoxin] (rxn54153)
- O2 + 2 H+ + Dicamba + 2 reduced [2Fe-2S]-[ferredoxin] <=> H2O + Formaldehyde + 3,6-dichlorosalicylate + 2 oxidized [2Fe-2S]-[ferredoxin] (rxn54200)
- O2 + 2 H+ + 3-hexaprenyl-4-aminobenzoate + 2 reduced [2Fe-2S]-[ferredoxin] <=> H2O + 3-hexaprenyl-4-amino-5-hydroxybenzoate + 2 oxidized [2Fe-2S]-[ferredoxin] (rxn54459)
- O2 + 5 H+ + 3-hexaprenyl-4-amino-5-hydroxybenzoate + 4 reduced [2Fe-2S]-[ferredoxin] <=> H2O + NH3 + 3-Hexaprenyl-4,5-dihydroxybenzoate + 4 oxidized [2Fe-2S]-[ferredoxin] (rxn54460)
- 2 O2 + 4 H+ + luteothin + 4 reduced [2Fe-2S]-[ferredoxin] <=> 3 H2O + Aureothin + 4 oxidized [2Fe-2S]-[ferredoxin] (rxn54556)
- 3 O2 + 5 H+ + ent-Kaurene + 6 reduced [2Fe-2S]-[ferredoxin] <=> 4 H2O + Kaurenic acid + 6 oxidized [2Fe-2S]-[ferredoxin] (rxn55073)
- O2 + 2 H+ + ent-Kaurene + 2 reduced [2Fe-2S]-[ferredoxin] <=> H2O + ent-kaur-16-en-19-ol + 2 oxidized [2Fe-2S]-[ferredoxin] (rxn55074)
- O2 + 2 H+ + ent-kaur-16-en-19-ol + 2 reduced [2Fe-2S]-[ferredoxin] <=> 2 H2O + ent-kaur-16-en-19-al + 2 oxidized [2Fe-2S]-[ferredoxin] (rxn55075)
- O2 + H+ + ent-kaur-16-en-19-al + 2 reduced [2Fe-2S]-[ferredoxin] <=> H2O + Kaurenic acid + 2 oxidized [2Fe-2S]-[ferredoxin] (rxn55076)
- O2 + 2 H+ + Kaurenic acid + 2 reduced [2Fe-2S]-[ferredoxin] <=> H2O + (-)-Kaur-16-en-7beta-ol-19-oic acid + 2 oxidized [2Fe-2S]-[ferredoxin] (rxn55077)
- O2 + 2 H+ + (-)-Kaur-16-en-7beta-ol-19-oic acid + 2 reduced [2Fe-2S]-[ferredoxin] <=> 2 H2O + Gibberellin A12 aldehyde + 2 oxidized [2Fe-2S]-[ferredoxin] (rxn55078)
- O2 + 2 H+ + Gibberellin A12 + 2 reduced [2Fe-2S]-[ferredoxin] <=> H2O + Gibberellin A15 open lactone + 2 oxidized [2Fe-2S]-[ferredoxin] (rxn55079)
- O2 + 2 H+ + Gibberellin A15 open lactone + 2 reduced [2Fe-2S]-[ferredoxin] <=> 2 H2O + Gibberellin A24 + 2 oxidized [2Fe-2S]-[ferredoxin] (rxn55080)
- O2 + H+ + 2 julichrome Q6 + 2 reduced [2Fe-2S]-[ferredoxin] <=> 2 H2O + julichrome Q6-6 + 2 oxidized [2Fe-2S]-[ferredoxin] (rxn55335)
- O2 + 2 H+ + strcoa + 2 reduced [2Fe-2S]-[ferredoxin] <=> 2 H2O + Oleoyl-CoA + 2 oxidized [2Fe-2S]-[ferredoxin] (rxn55447)
- O2 + 2 H+ + a 1,1-dimethyl-3-phenylurea + 2 reduced [2Fe-2S]-[ferredoxin] <=> H2O + Formaldehyde + a 1-methyl-3-phenylurea + 2 oxidized [2Fe-2S]-[ferredoxin] (rxn55942)
- O2 + 2 H+ + Isoproturon + 2 reduced [2Fe-2S]-[ferredoxin] <=> H2O + Formaldehyde + 1-methyl-3-[4-(propan-2-yl)phenyl]urea + 2 oxidized [2Fe-2S]-[ferredoxin] (rxn55943)
- O2 + 2 H+ + Chlorotoluron + 2 reduced [2Fe-2S]-[ferredoxin] <=> H2O + Formaldehyde + 3-(3-chloro-4-methylphenyl)-1-methylurea + 2 oxidized [2Fe-2S]-[ferredoxin] (rxn55944)
- O2 + 2 H+ + Dosanex + 2 reduced [2Fe-2S]-[ferredoxin] <=> H2O + Formaldehyde + 3-(3-chloro-4-methoxylphenyl)-1-methylurea + 2 oxidized [2Fe-2S]-[ferredoxin] (rxn55945)
- O2 + 2 H+ + Monuron + 2 reduced [2Fe-2S]-[ferredoxin] <=> H2O + Formaldehyde + 3-(4-chlorophenyl)-1-methylurea + 2 oxidized [2Fe-2S]-[ferredoxin] (rxn55946)
- O2 + 2 H+ + Diuron + 2 reduced [2Fe-2S]-[ferredoxin] <=> H2O + Formaldehyde + 3-(3,4-dichlorophenyl)-1-methylurea + 2 oxidized [2Fe-2S]-[ferredoxin] (rxn55947)
- O2 + 2 H+ + Fluometuron + 2 reduced [2Fe-2S]-[ferredoxin] <=> H2O + Formaldehyde + 3-[3-(trifluoromethyl)phenyl]-1-methylurea + 2 oxidized [2Fe-2S]-[ferredoxin] (rxn55948)
- O2 + 2 H+ + Fenuron + 2 reduced [2Fe-2S]-[ferredoxin] <=> H2O + Formaldehyde + 1-methyl-3-phenylurea + 2 oxidized [2Fe-2S]-[ferredoxin] (rxn55949)
- 2 O2 + 4 H+ + Decanoyl-ACP + 4 reduced [2Fe-2S]-[ferredoxin] <=> 4 H2O + 4 oxidized [2Fe-2S]-[ferredoxin] + dec-9-ynoyl-[ACP] (rxn55952)
- O2 + 2 H+ + Decanoyl-ACP + 2 reduced [2Fe-2S]-[ferredoxin] <=> 2 H2O + 2 oxidized [2Fe-2S]-[ferredoxin] + dec-9-enoyl-[ACP] (rxn55955)
- O2 + 2 H+ + 2 reduced [2Fe-2S]-[ferredoxin] + dec-9-enoyl-[ACP] <=> 2 H2O + 2 oxidized [2Fe-2S]-[ferredoxin] + dec-9-ynoyl-[ACP] (rxn55956)
- O2 + 2 H+ + 1-acyl-2-(9Z,12Z-octadecadienoyl)-3-[alpha-D-galactosyl-(1->6)-beta-D-galactosyl]-sn-glycerol + 2 reduced [2Fe-2S]-[ferredoxin] <=> 2 H2O + 1-acyl-2-(9Z,12Z,15Z-octadecatrienoyl)-3-[alpha-D-galactosyl-(1->6)-beta-D-galactosyl]-sn-glycerol + 2 oxidized [2Fe-2S]-[ferredoxin] (rxn56101)
- O2 + 2 H+ + 1-(9Z,12Z-octadecadienoyl)-2-acyl-3-[alpha-D-galactosyl-(1->6)-beta-D-galactosyl]-sn-glycerol + 2 reduced [2Fe-2S]-[ferredoxin] <=> 2 H2O + 1-(9Z,12Z,15Z-octadecatrienoyl)-2-acyl-3-[alpha-D-galactosyl-(1->6)-beta-D-galactosyl]-sn-glycerol + 2 oxidized [2Fe-2S]-[ferredoxin] (rxn56102)
- O2 + 2 H+ + 1-(9Z,12Z-octadecadienoyl)-2-acyl-3-[beta-D-galactosyl]-sn-glycerol + 2 reduced [2Fe-2S]-[ferredoxin] <=> 2 H2O + 1-(9Z,12Z,15Z-octadecatrienoyl)-2-acyl-3-[beta-D-galactosyl]-sn-glycerol + 2 oxidized [2Fe-2S]-[ferredoxin] (rxn56103)
- 6 H+ [inside] + 2 reduced [2Fe-2S]-[ferredoxin] [inside] + a plastoquinone [inside] <=> 4 H+ [outside] + 2 oxidized [2Fe-2S]-[ferredoxin] [inside] + a plastoquinol [inside] (rxn56362)
- NAD [inside] + 3 H+ [inside] + 2 reduced [2Fe-2S]-[ferredoxin] [inside] <=> NADH [inside] + 2 H+ [outside] + 2 oxidized [2Fe-2S]-[ferredoxin] [inside] (rxn56565)
Consumed in:
- CoA + 3-Methyl-2-oxobutanoate + 2 oxidized [2Fe-2S]-[ferredoxin] <=> CO2 + H+ + Isobutyryl-CoA + 2 reduced [2Fe-2S]-[ferredoxin] (rxn48704)
- 2 L-Glutamate + 2 oxidized [2Fe-2S]-[ferredoxin] <=> 2-Oxoglutarate + L-Glutamine + 2 H+ + 2 reduced [2Fe-2S]-[ferredoxin] (rxn48735)
- CoA + Indolepyruvate + 2 oxidized [2Fe-2S]-[ferredoxin] <=> CO2 + H+ + S-2-(Indol-3-yl)acetyl-CoA + 2 reduced [2Fe-2S]-[ferredoxin] (rxn48769)
- CoA + Pyruvate + 2 oxidized [2Fe-2S]-[ferredoxin] <=> CO2 + Acetyl-CoA + H+ + 2 reduced [2Fe-2S]-[ferredoxin] (rxn48781)
- 5-Methyltetrahydrofolate + 2 oxidized [2Fe-2S]-[ferredoxin] <=> 2 H+ + 5-10-Methylenetetrahydrofolate + 2 reduced [2Fe-2S]-[ferredoxin] (rxn48891)
- (2R,3Z)-phycocyanobilin + 4 oxidized [2Fe-2S]-[ferredoxin] <=> 4 H+ + Biliverdin + 4 reduced [2Fe-2S]-[ferredoxin] (rxn48976)
- (3Z)-Phytochromobilin + 2 oxidized [2Fe-2S]-[ferredoxin] <=> 2 H+ + Biliverdin + 2 reduced [2Fe-2S]-[ferredoxin] (rxn49059)
- H2O + an_aldehyde + 2 oxidized [2Fe-2S]-[ferredoxin] <=> 3 H+ + a carboxylate + 2 reduced [2Fe-2S]-[ferredoxin] (rxn49062)
- 2 S-Adenosyl-L-methionine + 4 H+ + 2 oxidized [2Fe-2S]-[ferredoxin] + [[Fe-S] cluster scaffold protein carrying a second [4Fe-4S](2+) cluster] + N(6)-octanoyl-L-lysyl-[protein] <=> 2 L-Methionine + 2 H2S + 2 5'-Deoxyadenosine + 4 Fe+3 + 2 reduced [2Fe-2S]-[ferredoxin] + (R)-N(6)-dihydrolipoyl-L-lysyl-[protein] + [[Fe-S] cluster scaffold protein] (rxn49078)
- CoA + 2-Oxoglutarate + 2 oxidized [2Fe-2S]-[ferredoxin] <=> CO2 + H+ + Succinyl-CoA + 2 reduced [2Fe-2S]-[ferredoxin] (rxn49129)
- H2 + 2 oxidized [2Fe-2S]-[ferredoxin] <=> 2 H+ + 2 reduced [2Fe-2S]-[ferredoxin] (rxn49139)
- 2 H2O + NH3 + 6 oxidized [2Fe-2S]-[ferredoxin] <=> 8 H+ + Nitrite + 6 reduced [2Fe-2S]-[ferredoxin] (rxn49182)
- H2O + N-formylmethanofuran + 2 oxidized [2Fe-2S]-[ferredoxin] <=> CO2 + H+ + MFR + 2 reduced [2Fe-2S]-[ferredoxin] (rxn49309)
- H2O + CO + 2 oxidized [2Fe-2S]-[ferredoxin] <=> CO2 + 2 H+ + 2 reduced [2Fe-2S]-[ferredoxin] (rxn49385)
- H2O + Nitrite + 2 oxidized [2Fe-2S]-[ferredoxin] <=> 2 H+ + Nitrate + 2 reduced [2Fe-2S]-[ferredoxin] (rxn49436)
- 3 H2O + H2S + 6 oxidized [2Fe-2S]-[ferredoxin] <=> 7 H+ + Sulfite + 6 reduced [2Fe-2S]-[ferredoxin] (rxn49526)
- H2O + Glyceraldehyde3-phosphate + 2 oxidized [2Fe-2S]-[ferredoxin] <=> 3 H+ + 3-Phosphoglycerate + 2 reduced [2Fe-2S]-[ferredoxin] (rxn49599)
- H2O + Isopentenyldiphosphate + 2 oxidized [2Fe-2S]-[ferredoxin] <=> 2 H+ + 1-Hydroxy-2-methyl-2-butenyl 4-diphosphate + 2 reduced [2Fe-2S]-[ferredoxin] (rxn49628)
- Primary fluorescent chlorophyll catabolite + 2 oxidized [2Fe-2S]-[ferredoxin] <=> 3 H+ + red chlorophyll catabolite + 2 reduced [2Fe-2S]-[ferredoxin] (rxn49641)
- H2O + DMAPP + 2 oxidized [2Fe-2S]-[ferredoxin] <=> 2 H+ + 1-Hydroxy-2-methyl-2-butenyl 4-diphosphate + 2 reduced [2Fe-2S]-[ferredoxin] (rxn49645)
- H2O + 1-Hydroxy-2-methyl-2-butenyl 4-diphosphate + 2 oxidized [2Fe-2S]-[ferredoxin] <=> H+ + 2-C-methyl-D-erythritol2-4-cyclodiphosphate + 2 reduced [2Fe-2S]-[ferredoxin] (rxn49746)
- NAD + 2 H2 + 2 oxidized [2Fe-2S]-[ferredoxin] <=> NADH + 3 H+ + 2 reduced [2Fe-2S]-[ferredoxin] (rxn49944)
- Reduced plastocyanin + Sulfur-Acceptors + oxidized [2Fe-2S]-[ferredoxin] <=> Oxidized plastocyanin + reduced [2Fe-2S]-[ferredoxin] (rxn49956)
- H2O + chlorophyllide a + 2 oxidized [2Fe-2S]-[ferredoxin] <=> 2 H+ + 7(1)-hydroxychlorophyllide a + 2 reduced [2Fe-2S]-[ferredoxin] (rxn50030)
- CoA + 2-Oxobutyrate + 2 oxidized [2Fe-2S]-[ferredoxin] <=> CO2 + H+ + Propionyl-CoA + 2 reduced [2Fe-2S]-[ferredoxin] (rxn50053)
- H2O + L-Glutamate + 2 oxidized [2Fe-2S]-[ferredoxin] <=> NH3 + 2-Oxoglutarate + 2 H+ + 2 reduced [2Fe-2S]-[ferredoxin] (rxn50058)
- ADP + Phosphate + 3-deacetyl-3-vinylbacteriochlorophyllide a + 2 oxidized [2Fe-2S]-[ferredoxin] <=> H2O + ATP + H+ + chlorophyllide a + 2 reduced [2Fe-2S]-[ferredoxin] (rxn50597)
- CoA + a 2-oxocarboxylate + 2 oxidized [2Fe-2S]-[ferredoxin] <=> CO2 + H+ + an acyl-CoA + 2 reduced [2Fe-2S]-[ferredoxin] (rxn51528)
- 2 oxidized [2Fe-2S]-[ferredoxin] + reduced coenzyme F420-(gamma-L-Glu)(n) <=> 3 H+ + 2 reduced [2Fe-2S]-[ferredoxin] + oxidized coenzyme F420-(gamma-L-Glu)(n) (rxn51530)
- NAD + 2 Formate + 2 oxidized [2Fe-2S]-[ferredoxin] <=> NADH + 2 CO2 + H+ + 2 reduced [2Fe-2S]-[ferredoxin] (rxn52375)
- protochlorophyllide a + 2 oxidized [2Fe-2S]-[ferredoxin] <=> 2 H+ + 3,8-divinyl protochlorophyllide a + 2 reduced [2Fe-2S]-[ferredoxin] (rxn52711)
- chlorophyllide a + 2 oxidized [2Fe-2S]-[ferredoxin] <=> 2 H+ + 3,8-divinyl chlorophyllide a + 2 reduced [2Fe-2S]-[ferredoxin] (rxn52712)
- ADP + Phosphate + bacteriochlorophyllide g + 2 oxidized [2Fe-2S]-[ferredoxin] <=> H2O + ATP + H+ + 3,8-divinyl chlorophyllide a + 2 reduced [2Fe-2S]-[ferredoxin] (rxn52717)
- ADP + Phosphate + bacteriochlorophyllide a + 2 oxidized [2Fe-2S]-[ferredoxin] <=> H2O + ATP + H+ + 3-acetyl-3-devinylchlorophyllide a + 2 reduced [2Fe-2S]-[ferredoxin] (rxn52723)
- ADP + Phosphate + 3-deacetyl-3-(1-hydroxyethyl)bacteriochlorophyllide a + 2 oxidized [2Fe-2S]-[ferredoxin] <=> H2O + ATP + H+ + 3-devinyl-3-(1-hydroxyethyl)chlorophyllide a + 2 reduced [2Fe-2S]-[ferredoxin] (rxn52724)
- H2O + Chlorophyll a + 2 oxidized [2Fe-2S]-[ferredoxin] <=> 2 H+ + 7(1)-hydroxychlorophyll a + 2 reduced [2Fe-2S]-[ferredoxin] (rxn53524)
- CoM + HTP + 2 oxidized [2Fe-2S]-[ferredoxin] <=> 2 H+ + CoM-S-S-CoB + 2 reduced [2Fe-2S]-[ferredoxin] (rxn53836)